Molecular network based on some key metabolites reversed by resina draconis or isosorbide dinitrate treatment
Metabolomics Study of Resina Draconis on Myocardial Ischemia Rats Using Ultraperformance Liquid Chromatography/Quadrupole Time-of-Flight Mass Spectrometry Combined with Pattern Recognition Methods and Metabolic Pathway Analysis. Yunpeng Qi, et al. Evid Based Complement Alternat Med. 2013;2013:438680. PMC3677627, Figure 5

Molecular network based on some key metabolites reversed by resina draconis or isosorbide dinitrate treatment. Metabolites were represented as nodes, and the biological relationship between two nodes is represented as a line. The colored nodes represent metabolites that occur in our data, while the transparent entries are molecules from the Ingenuity Knowledge Database. Red nodes represent upregulated metabolites, and green nodes represent downregulated metabolites. Solid lines between molecules indicate a direct physical relationship between molecules, and dotted lines indicate indirect functional relationships.

Automatic matches of the figure's words to Homo sapiens gene names (unchecked): PDE11A, PDGFD, RLN3, GPR39, GLP2R, RAMP3, GRK4, UCN3
